# CPK10

Organism: Arabidopsis thaliana
Source: iPTMnet
Note: the organism is that of the substrates

Substrates (phosphorylation sites) (2):
- AT3G49370 (Calcium-dependent protein kinase (CDPK) family protein): S352 (UniProt); PMID 22645532
- AT3G56760 (Protein kinase superfamily protein): S334 (UniProt); PMID 22645532
